CDH6 (Homo sapiens): relations recorded in Comparative Toxicogenomics Database
This database curates links between chemicals and genes. Its gene-to-gene pairs are inferred by rule, often only because both genes are linked to the same chemical, so the cited papers may not show a direct effect.

CDH6 has its expression controlled by NOG [PMID 27188386]; PPARA [PMID 19710929].
CDH6 is affected by 17alpha-ethynylestradiol [PMID 16079270, 26865667]; 17beta-estradiol [PMID 17404688]; 2,2',5,5'-tetrachlorobiphenyl [PMID 36804509]; 27-Hydroxycholesterol [PMID 33131013]; 5-fluorouracil [PMID 24737281]; 8-Br-cAMP [PMID 22079614]; Aflatoxin B2 alpha [PMID 30157460]; CGP 52608 [PMID 28238834]; N(alpha)-methyl-L-tryptophan [PMID 31054353]; Resveratrol [PMID 23557933]; aflatoxin B1 [PMID 27153756]; all-trans-retinoic acid [PMID 21934132]; amosite asbestos [PMID 29626692]; aristolochic acid A [PMID 33212167]; atrazine [PMID 18585445]; benzo[a]pyrene [PMID 22316170, 27901495, 30157460]; bisphenol A [PMID 20170705, 29275510, 30248606, 30816183, 31601247]; butanal [PMID 26079696]; crocidolite asbestos [PMID 29626692]; cyclosporin A [PMID 27989131]; dimethylarsinous acid [PMID 23876855]; dorsomorphin [PMID 27188386]; doxorubicin [PMID 29803840]; entinostat [PMID 26272509, 27188386]; formaldehyde [PMID 28937961].
CDH6 is affected by fulvestrant [PMID 31601247]; genistein [PMID 26865667]; mercury dibromide [PMID 26272509, 27188386]; methylarsonous acid [PMID 22108045]; methylmercury chloride [PMID 23179753, 26272509, 27188386, 28001369]; nickel atom [PMID 24768652]; niclosamide [PMID 36318118]; p-chloromercuribenzoic acid [PMID 26272509, 27188386]; paracetamol [PMID 26690555]; phenylmercury acetate [PMID 26272509, 27188386]; pirinixic acid [PMID 19710929]; potassium chromate [PMID 22714537]; progesterone [PMID 17404688]; silicon dioxide [PMID 25351596, 25895662]; sodium arsenite [PMID 22714537]; temozolomide [PMID 31758290]; thalidomide [PMID 32756504]; trichostatin A [PMID 24935251, 26272509, 27188386]; triclosan [PMID 30510588]; valproic acid [PMID 23179753, 24383497, 25192806, 25979313, 26272509, 27188386 and 2 more]; vorinostat [PMID 26272509, 27188386].
CDH6 is in a complex with RORA.